Organism: Homo sapiens

Regulation collected from pathway and interaction resources:
- Binding partners, no direction known: BLZF1 [HuRI, IntAct; PMID 25416956, 32296183]; CBY2 [HuRI, IntAct; PMID 27107012, 32296183]; CCDC85B [HPRD, SPIKE; PMID 16189514]; CDR2 [HuRI, IntAct; PMID 25416956, 32296183]; COG6 [HuRI, IntAct; PMID 27107012, 32296183]; FHL5 [HINT, HuRI, IntAct; PMID 33961781, 32296183]; GOLGA2 [HINT, IntAct; PMID 36949045, 25416956, 27107012]; HMG20A [HuRI, IntAct; PMID 25416956, 31515488, 32296183]; KRT31 [HuRI, IntAct; PMID 25416956, 32296183]; KRT38 [HuRI, IntAct; PMID 25416956, 29892012, 31515488, 32296183]; KRTAP10-8 [HuRI, IntAct; PMID 25416956, 32296183]; MCM6 [HPRD, SPIKE; PMID 16189514]; MKRN3 [HuRI, IntAct; PMID 25416956, 32296183]; MTUS2 [HuRI, IntAct; PMID 27107012, 32296183]; PNMA1 [HuRI, IntAct; PMID 25416956, 27107012, 32296183]; TFIP11 [HuRI, IntAct; PMID 27107012, 32296183]; TLE5 [HuRI, InnateDB, IntAct; PMID 25416956, 27107012, 32296183]; TRAF1 [HuRI, IntAct; PMID 25416956, 27107012, 32296183]; TRIM27 [HuRI, IntAct; PMID 25416956, 32296183]; TRIM54 [HuRI, IntAct; PMID 25416956, 32296183]

Intercellular roles and location: intracellular

Target: SCNM1
Identifier: Q9BWG6
Protein name: Sodium channel modifier 1